# C1b-C8x:*-*:C2c+C6a-C8y+C8y; C5a-C8y:O5a+*-*+C8y:C1a+N1b-C1a+N5x; C6a-C8y:O6a+*-*+C8y:C1b+O6a-C8x+O1a; N1b-N5x:*-*:C2b+C5a-C8x+C8y
KEGG reaction class RC00229 (atom-type changes at the reaction centre, the different atoms and the matched atoms)

Substrate-product pairs
  2-(Acetamidomethylene)succinate / 3-Hydroxy-2-methylpyridine-5-carboxylate

Reactions
  3-Hydroxy-2-methylpyridine-5-carboxylate + Oxygen + NADH + H+ <=> 2-(Acetamidomethylene)succinate + NAD+ (R03385)
  3-Hydroxy-2-methylpyridine-5-carboxylate + Oxygen + NADPH + H+ <=> 2-(Acetamidomethylene)succinate + NADP+ (R03386)

Pathways
  Vitamin B6 metabolism (rn00750)
  Microbial metabolism in diverse environments (rn01120)

Orthologs
  2-methyl-3-hydroxypyridine 5-carboxylic acid dioxygenase [EC:1.14.13.242] (K18071)
